MNXR169279: reaction in the MetaNetX namespace

Reaction: reduced [NADPH--hemoprotein reductase] (MNXM1090405) + prostaglandin H2 (MNXM730289) + O2 (MNXM735438) = oxidized [NADPH--hemoprotein reductase] (MNXM1090406) + 19-hydroxyprostaglandin H2 (MNXM734426) + H2O (WATER)
Not balanced or not checked.
Compounds:
- reduced [NADPH--hemoprotein reductase] (MNXM1090405; rheaG:11964)
- prostaglandin H2 (MNXM730289; chebi:57405), C20H31O5, charge -1, SMILES CCCCC[C@H](O)/C=C/[C@@H]1[C@@H](C/C=C\CCCC(=O)[O-])[C@@H]2C[C@H]1OO2
- O2 (MNXM735438; chebi:15379), O2, charge 0, SMILES O=O
- oxidized [NADPH--hemoprotein reductase] (MNXM1090406; rheaG:11965)
- 19-hydroxyprostaglandin H2 (MNXM734426; chebi:90797), C20H31O6, charge -1, SMILES CC(O)CCC[C@H](O)/C=C/[C@@H]1[C@@H](C/C=C\CCCC(=O)[O-])[C@@H]2C[C@H]1OO2
- H2O (WATER; mnx:WATER), H2O, charge 0, SMILES [H]O[H]

The same reaction in each source database:
- Rhea 48776: prostaglandin H2 + reduced [NADPH--hemoprotein reductase] + O2 = 19-hydroxyprostaglandin H2 + oxidized [NADPH--hemoprotein reductase] + H2O + H(+)
